Pathway figure: Comprehensive Review on the Anti-Cancer Effects of Oleuropein
Paper: A Comprehensive Review on the Anti-Cancer Effects of Oleuropein. Sabreen Rishmawi, et al. Life (Basel). 2022 Aug;12(8):1140. PMC9409738, F5
Text mining of the figure suggests these Homo sapiens genes: EGFR, FASN, MTOR, TFEB

Caption: Proposed mechanism of FASN in cancer []. Atg1 (autophagy-related 1), CAV1 (caveolin-1), FAO (fatty acid oxidation), and TFEB (transcription factor EB). Expression and activity of FASN are impacted by EGFR and HER2. Lipid synthesis, PI3K/AKT pathway signaling, extracellular regulated kinase (ERK)1/2 signaling, and transcription of genes involved in lysosome biogenesis are all mediated by FASN. Proliferation is accelerated by FASN overexpression.
